miR-370-3p
Type: microRNA
Organism: Homo sapiens
Identifier: URS00004900F1_9606

Targets:
miR-370-3p (microRNA) represses the expression of WNT7A by post transcriptional regulation. PMID 29549123